activating leukocyte ig like
Organism: Homo sapiens
Source: HGNC, functional category of intercellular communication
Parent category: receptor

Members (6):
- LILRA1, LILRA2, LILRA3, LILRA4, LILRA5, LILRA6